DHRS3 (Short-chain dehydrogenase/reductase 3, O75911), Homo sapiens

Lipid metabolism enzyme curated in SwissLipids (SLP:000001868). Curated reactions: 1.

- all-trans-retinal + NADPH + H(+) => all-trans-retinol + NADP(+) [RHEA:25035]